selinene biosynthesis (MetaCyc pathway; reactions matched in BKMS-react)

1. (2E,6E)-farnesyl diphosphate = beta-selinene + diphosphate
   enzyme: beta-selinene cyclase (EC 4.2.3.66)
   note: natural substrates
   ids: KEGG R08546; MetaCyc RXN-10685; BRENDA BR49548
2. (2E,6E)-farnesyl diphosphate = 5-epi-alpha-selinene + diphosphate
   enzyme: alpha-selinene synthase (EC 4.2.3.198); 5-epi-alpha-selinene synthase (EC 4.2.3.90)
   note: natural substrates
   ids: MetaCyc RXN-12824,RXN-8587; BRENDA BR49846
Gene names in square brackets are Swiss-Prot proteins with that EC number.